# Propylene glycol (JP19/USP)
KEGG drug D00078

Properties
* Formula: C3H8O2
* Exact mass: 76.0524
* Mol weight: 76.09

Efficacy
* Pharmaceutic aid (humectant, solvent, suspending)

Classification
* Therapeutic category of drugs in Japan > 7  Agents not mainly for therapeutic purpose > 71  Dispensing medicines > 713  Solvents > 7139  Others
* Drugs listed in the Japanese Pharmacopoeia > Chemicals

Comment
* Same as: C00583
* Therapeutic category: 7139
* Product: D00078<JP>

Cross-references
* CAS: 57-55-6
* PubChem: 7847146
* ChEBI: 16997
* LigandBox: D00078
* J-GLOBAL: J1.918F
